MNXR107560: 3-hydroxyphenylacetate,NADPH:oxygen oxidoreductase (6-hydroxylating)

Reaction: 3-hydroxyphenylacetate (MNXM1363626) + H(+) (MNXM1) + O2 (MNXM735438) + NADPH (MNXM738702) = homogentisate (MNXM345) + NADP(+) (MNXM5) + H2O (WATER)
Mass and charge balanced.
EC numbers: 1.14.13.63 (3-hydroxyphenylacetate 6-hydroxylase)

The same reaction in each source database:
- KEGG R02517 (3-hydroxyphenylacetate,NADPH:oxygen oxidoreductase (6-hydroxylating)): 3-Hydroxyphenylacetate + Oxygen + NADPH + H+ <=> Homogentisate + NADP+ + H2O
- Rhea 22204: 3-hydroxyphenylacetate + NADPH + O2 + H(+) = homogentisate + NADP(+) + H2O
- ModelSEED rxn01823 (3-hydroxyphenylacetate,NADPH:oxygen oxidoreductase (6-hydroxylating); 3-hydroxyphenylacetate 6-hydroxylase; 3-hydroxyphenylacetate 6-monooxygenase; 3-hydroxyphenylacetate,NAD(P)H:oxygen oxidoreductase (6-hydroxylating); R02517): NADPH + O2 + H+ + 3-Hydroxyphenylacetate = H2O + NADP + Homogentisate
